Curated chemical-gene interactions, Comparative Toxicogenomics Database
Organism: Mus musculus

Interactions in context:
- the compound binds to and results in increased activity of NR1I2 protein (PMID 21115097)

Compound: isopropyl 4,4'-dibromobenzilate (MeSH C038267)
